Organism: Homo sapiens

Regulation collected from pathway and interaction resources:
DNMT3A (DNA (cytosine-5)-methyltransferase 3A) represses transcription of [this gene product] [ExTRI, SIGNOR; PMID 23409053]
DNMT3B (DNA (cytosine-5)-methyltransferase 3B) represses transcription of [this gene product] [ExTRI, SIGNOR; PMID 23409053]
FOXP3 (Forkhead box protein P3) regulates transcription of [this gene product] [HTRIdb; PMID 20554955]
Small molecules without a cited paper, each acts on [this gene product]: 10113978, 216239, 5329102 [CancerDrugsDB]
Binding partners, no direction known: PRNP [HPRD, SPIKE; PMID 15146195, 16713569]; PRNP [HPRD, SPIKE; PMID 15146195, 16713569]

Intercellular roles and location: cell surface, extracellular, intracellular, ion channel, plasma membrane, receptor, transmembrane, transmembrane predicted, transporter

Target: DPP6
Identifier: P42658
Protein name: A-type potassium channel modulatory protein DPP6